Possible Homo sapiens genes, matched automatically to the figure's text: TRA, KMO, GPR35, AHR, CYP1A1, PPP1R15A

Caption: Molecular mechanisms of kynurenine pathway in liver diseases. (a) In acute liver injury, the metabolic migration of kynurenine pathway from kynurenine (Kyn) to nicotinamide adenine dinucleotide leads to endoplasmic reticulum stress and activation of NF-κB signaling pathway to induce hepatocyte apoptosis. (b) In metabolic dysfunction-associated steatotic liver disease, the kynurenine pathway activates Gpr35 and RGS to increase energy expenditure, regulate fatty acid metabolism, and improve inflammation. (c) In liver cirrhosis, IDO-1 can inhibit hepatic stellate cell activation and scavenge free radicals to reduce oxidative damage by decreasing nuclear factor E2-related factor 2 (Nrf2). (d) The kynurenine pathway activates AHR, thereby inhibiting tumor initiation and progression and promoting tumor cell apoptosis. Abbreviations: Trp, tryptophan; KYN, kynurenine; KYNA, kynurenic acid; 3-HAA, 3-hydroxyanthranilic acid; ROS, reactive oxygen species; NF-κB, nuclear factor-κB; NAD+, nicotinamide adenine dinucleotide; IDO, indoleamine 2,3-dioxygenase; TDO, tryptophan 2,3-dioxygenase; KMO, kynurenine 3-monooxygenase; RGS, regulator of G protein; GPR35, G protein-coupled receptor 35; AhR, aryl hydrocarbon receptor; CYP1A1, cytochrome P450, family 1, subfamily A, polypeptide 1
Paper: Role of Kynurenine and Its Derivatives in Liver Diseases: Recent Advances and Future Clinical Perspectives. Qiwen Tan, et al. Int J Mol Sci. 2025 Feb;26(3). PMC11816720, F3
Pathway figure: Molecular mechanisms of kynurenine pathway in liver diseases
